Chlormethiazole
Rattus norvegicus, Comparative Toxicogenomics Database, MeSH D002719

Chlormethiazole results in decreased expression of protein:
- Cyp1a1, Cyp2e1, Cyp2g1 (PMID 10751552)

Chlormethiazole results in decreased expression of mRNA:
- Cyp1a2, Cyp2e1 (PMID 10751552)

Chlormethiazole results in decreased activity of protein:
- Cyp2e1 (PMID 16330492)

Interactions in context:
- Chlormethiazole inhibits the reaction [Acetaminophen results in increased degradation of CDKN1A protein] (PMID 16330492)
- Chlormethiazole inhibits the reaction [CYP2E1 protein results in increased metabolism of 4-nitrophenol] (PMID 7601153)
- Chlormethiazole inhibits the reaction [CYP2E1 protein results in increased metabolism of Carbon Tetrachloride] (PMID 7601153)
- Chlormethiazole inhibits the reaction [Acetaminophen results in increased degradation of TP53 protein] (PMID 16330492)
